Organism: Xylella fastidiosa (strain M12)

Sub-pathway: L-methionine from S-methyl-5-thio-alpha-D-ribose 1-phosphate
Step 1 of 6: Methylthioribose-1-phosphate isomerase, gene mtnA (Xfasm12_2124), UniProt B0U5G3, EC 5.3.1.23
  5-(methylsulfanyl)-alpha-D-ribose 1-phosphate = 5-(methylsulfanyl)-D-ribulose 1-phosphate [RHEA:19989]
  Function: Catalyzes the interconversion of methylthioribose-1-phosphate (MTR-1-P) into methylthioribulose-1-phosphate (MTRu-1-P).
  Evidence for the pathway: by sequence model
Step 2 of 6: Methylthioribulose-1-phosphate dehydratase, gene mtnB (Xfasm12_1410), UniProt B0U3A4, EC 4.2.1.109
  5-(methylsulfanyl)-D-ribulose 1-phosphate = 5-methylsulfanyl-2,3-dioxopentyl phosphate + H2O [RHEA:15549]
  Cofactors: Zn(2+)
  Evidence for the pathway: by sequence model
Step 3 of 6: Enolase-phosphatase E1, gene mtnC (Xfasm12_1412), UniProt B0U3A6, EC 3.1.3.77
  5-methylsulfanyl-2,3-dioxopentyl phosphate + H2O = 1,2-dihydroxy-5-(methylsulfanyl)pent-1-en-3-one + phosphate [RHEA:21700]
  Cofactors: Mg(2+)
  Function: Bifunctional enzyme that catalyzes the enolization of 2,3-diketo-5-methylthiopentyl-1-phosphate (DK-MTP-1-P) into the intermediate 2-hydroxy-3-keto-5-methylthiopentenyl-1-phosphate (HK-MTPenyl-1-P), which is then dephosphorylated to form the acireductone 1,2-dihydroxy-3-keto-5-methylthiopentene (DHK-MTPene).
  Evidence for the pathway: by sequence model
Step 4 of 6: Enolase-phosphatase E1, gene mtnC (Xfasm12_1412), UniProt B0U3A6, EC 3.1.3.77
  5-methylsulfanyl-2,3-dioxopentyl phosphate + H2O = 1,2-dihydroxy-5-(methylsulfanyl)pent-1-en-3-one + phosphate [RHEA:21700]
  Cofactors: Mg(2+)
  Evidence for the pathway: by sequence model
Step 5 of 6: Acireductone dioxygenase, gene mtnD (Xfasm12_1411), UniProt B0U3A5, EC 1.13.11.54, 1.13.11.53
  1,2-dihydroxy-5-(methylsulfanyl)pent-1-en-3-one + O2 = 3-(methylsulfanyl)propanoate + CO + formate + 2 H(+) [RHEA:14161]
  1,2-dihydroxy-5-(methylsulfanyl)pent-1-en-3-one + O2 = 4-methylsulfanyl-2-oxobutanoate + formate + 2 H(+) [RHEA:24504]
  Cofactors: Fe(2+), Ni(2+)
  Function: Catalyzes 2 different reactions between oxygen and the acireductone 1,2-dihydroxy-3-keto-5-methylthiopentene (DHK-MTPene) depending upon the metal bound in the active site. Fe-containing acireductone dioxygenase (Fe-ARD) produces formate and 2-keto-4-methylthiobutyrate (KMTB), the alpha-ketoacid precursor of methionine in the methionine recycle pathway. Ni-containing acireductone dioxygenase (Ni-ARD) produces methylthiopropionate, carbon monoxide and formate, and does not lie on the methionine recycle pathway.
  Evidence for the pathway: by sequence model

Pathway: L-methionine biosynthesis via salvage pathway (amino-acid biosynthesis) in Xylella fastidiosa (strain M12).
